Ro 31-8220
Mesocricetus auratus, Comparative Toxicogenomics Database, MeSH C064758

Interactions in context:
- Ro 31-8220 inhibits the reaction [Okadaic Acid results in increased phosphorylation of ADRA1B protein] (PMID 10683197)
